Reaction: Carboxybiotin-BCCP (MNXM10884) + acetyl-CoA (MNXM1104266) = malonyl-CoA (MNXM1106093) + BCCP-dimers (MNXM8326)
Not balanced or not checked.

The same reaction in each source database:
- ModelSEED: Acetyl-CoA + Carboxybiotin-BCCP = Malonyl-CoA + BCCP-dimers

Names: RXN0-5055.c; RXN0-5055.d; RXN0-5055.e; acetyl-CoA carboxylase
EC numbers: 6.4.1.2 (acetyl-CoA carboxylase)
Source identifiers: ModelSEED rxn26091, ModelSEED rxn28665, ModelSEED rxn38525
MetaNetX MNXR177669
